lipopolysaccharide, E coli O55-B5
organism not stated, Comparative Toxicogenomics Database, MeSH C482199

Interactions in context:
- [lipopolysaccharide, E coli O55-B5 co-treated with IFNG protein] results in increased secretion of ERAP1 protein (PMID 21531727)
- SPP1 protein results in decreased susceptibility to lipopolysaccharide, E coli O55-B5 (PMID 20626561)
- lipopolysaccharide, E coli O55-B5 binds to and results in increased activity of TLR4 protein (PMID 23266719)

Effects on cell and tissue processes:
- bisphenol A promotes the reaction [[lipopolysaccharide, E coli O55-B5 co-treated with IFNG protein] results in increased macrophage activation], in Peritoneal Cavity, Macrophages (PMID 31108126)
- [lipopolysaccharide, E coli O55-B5 co-treated with IFNG protein] results in increased macrophage activation, in Peritoneal Cavity, Macrophages (PMID 31108126)
